Glycan: (LRha)2 (LRha2Ac)1 (LRha4Ac)1
KEGG glycan G07985

## Properties
* Mass: 686.7
* Composition: (LRha)2 (LRha2Ac)1 (LRha4Ac)1

## Cross-references
* CCSD
* GlyTouCan: G95706DO
* JCGGDB: JCGG-STR013628
